# Daisaikoto extract (JP18)
KEGG drug D07004
Also called: Daisaiko

Properties:
- Component: Bupleurum root, Pinellia tuber, Scutellaria root, Peony root, Jujube, Immature orange, Rhubarb, Ginger

Efficacy:
- Antihypertensive

Classification:
- Therapeutic category of drugs in Japan > 5  Crude drugs and Chinese medicine formulations > 52  Traditional Chinese medicines > 520  Traditional Chinese medicines > 5200  Traditional Chinese medicines
- Classification of Japanese OTC drugs > Kampo preparations > 78 Kampo formulas (210 formulas)
- Risk category of Japanese OTC drugs > Second-class OTC drugs > TCM formulas > Daisaikoto
- Traditional Chinese Medicine in Japan > Formulas > Purgative formulas > Purgative formulas
- Traditional Chinese Medicine in Japan > Formulas > Formulas for clearing heat > Formulas for clearing heat
- Drugs listed in the Japanese Pharmacopoeia > Crude drugs

Comment:
- Therapeutic category: 5200
- Product: D07004<JP>

Cross-references:
- PubChem: 51091346
